Thiamine-triphosphatase (gene THTPA, UniProt Q9BU02, HMDBP01574, locus 14q11.2); also called ThTPase

Organism: Homo sapiens
Type: enzyme
EC: 3.6.1.28
Location: Cytoplasm
General function: Involved in adenylate cyclase activity
Specific function: Hydrolase highly specific for thiamine triphosphate (ThTP).
Domains: CYTH (PF01928)

Reactions
reaction R00618 (experimental data)

Associated metabolites
Thiamine pyrophosphate; Thiamine triphosphate; Phosphate; Water; Thiamine

Pathways
Thiamine metabolism (map00730); Thiamine Metabolism (SMP00076)

Gene Ontology
Biological process: thiamine metabolic process; generation of precursor metabolites and energy; dephosphorylation
Cellular component: cytosol; nucleolus
Function: thiamin-triphosphatase activity; catalytic activity; hydrolase activity; hydrolase activity, acting on acid anhydrides; hydrolase activity, acting on acid anhydrides, in phosphorus-containing anhydrides; pyrophosphatase activity; cyclase activity; nucleoside-triphosphatase activity; adenylate cyclase activity
Molecular function: thiamin-triphosphatase activity; metal ion binding
Process: nucleobase, nucleoside, nucleotide and nucleic acid metabolic process; cellular nitrogen compound metabolic process; nucleobase, nucleoside and nucleotide metabolic process; thiamin and derivative metabolic process; camp biosynthetic process; nucleoside phosphate metabolic process; nitrogen compound metabolic process; metabolic process; nucleotide metabolic process; thiamin metabolic process; cellular metabolic process; purine nucleotide metabolic process; purine nucleotide biosynthetic process; cellular aromatic compound metabolic process

References
PMID 14702039, PMID 15489334, PMID 12508121, PMID 11827967